Text mining of the figure suggests these Homo sapiens genes: MYC, JUN, BAD

Caption: Human epidermal growth factor receptor 2 (HER2) signaling pathway. HER2 and other EGFR family members as RTK located on the cell membrane can responds to multiple ligands, which in turn, result in suppression of tumor cell apoptosis and conversely stimulation of tumor cells migration, proliferation and growth
Paper: Combination therapy with immune checkpoint inhibitors (ICIs); a new frontier. Somayeh Vafaei, et al. Cancer Cell Int. 2022;22:2. PMC8725311, F2
Pathway figure: Combination therapy with immune checkpoint inhibitors (ICIs); a new frontier
